MNXR103807: RE3151

Reaction: (5Z,8Z,11Z,14Z)-eicosatetraenoyl-CoA (MNXM1104493) + malonyl-CoA (MNXM1106093) + H(+) (MNXM1) = CO2 (MNXM13) + (7Z,10Z,13Z,16Z)-3-oxodocosatetraenoyl-CoA (MNXM31378) + CoA (MNXM727276)
Mass and charge balanced.
EC numbers: 2.3.1

The same reaction in each source database:
- BiGG RE3151C (RE3151): CO2 CO2 + Coenzyme A + 3-oxo-docosa-7,10,13,16-all-cis-tetraenoyl-CoA = H+ + Malonyl CoA C24H33N7O19P3S + C20:4-CoA
- MetaCyc RXN-16079: malonyl-CoA + arachidonoyl-CoA + H+ => (7Z,10Z,13Z,16Z)-3-oxodocosatetraenoyl-CoA + coenzyme A + CO2
- Rhea 36475: (5Z,8Z,11Z,14Z)-eicosatetraenoyl-CoA + malonyl-CoA + H(+) = (7Z,10Z,13Z,16Z)-3-oxodocosatetraenoyl-CoA + CO2 + CoA
- ModelSEED rxn45443: H+ + Malonyl-CoA + Arachidonyl-CoA = CoA + CO2 + (7Z,10Z,13Z,16Z)-3-oxodocosa-7,10,13,16-tetraenoyl-CoA
- VMH RE3151C: h + arachidonoyl-CoA(4-) + Malonyl-CoA => Carbon dioxide + Coenzyme A + 3-oxo-docosa-7,10,13,16-all-cis-tetraenoyl-CoA
- VMH RE3151R: h + Malonyl-CoA + arachidonoyl-CoA(4-) => Carbon dioxide + Coenzyme A + 3-oxo-docosa-7,10,13,16-all-cis-tetraenoyl-CoA
